EC 6.3.4.24: tyramine-L-glutamate ligase (BRENDA)
BRENDA pathways: methanofuran biosynthesis
MetaCyc pathways: methanofuran biosynthesis

Wang, Y.; Xu, H.; Harich, K.C.; White, R.H. Identification and characterization of a tyramine-glutamate ligase (MfnD) involved in methanofuran biosynthesis (2014), Biochemistry, 53, 6220-6230.
Organisms: Methanocaldococcus fervens, Methanocaldococcus fervens DSM 4213
Protein: mfnD (C7P8V7) [Methanocaldococcus fervens, Methanocaldococcus fervens DSM 4213]
Natural substrates and products: ATP + tyramine + L-glutamate -> ADP + phosphate + gamma-glutamyltyramine (the enzyme participates in the biosynthesis of methanofuran, a coenzymes involved in the reduction of carbon dioxide to methane) [Methanocaldococcus fervens, Methanocaldococcus fervens DSM 4213]
Substrates and products: ATP + tyramine + L-glutamate -> ADP + phosphate + gamma-glutamyltyramine (maximum activity with ATP (100%). Activities with UTP (<0.2%), CTP (<0.08%), and GTP (<0.04%) are much lower. Reactions using tyrosine or phenylalanine instead of tyramine show none of the expected products. Enzymatic reactions including gamma-glutamylglutamate, pyroglutamate, or N-acetyl-glutamate instead of L-glutamate show no expected products. No activity with furyltyramine as substrate. Arg251 is an important residue for both catalysis and glutamate binding) [Methanocaldococcus fervens, Methanocaldococcus fervens DSM 4213]
Metals and ions: Co2+ (the enzyme requires a divalent cation for activity. Maximum activity (100%) is observed with the addition of 10 mM Mn2+, followed by 89%, 56%, 46%, and 46% of relative activity by addition of 10 mM Mg2+, Co2+, Zn2+, and Fe2+, respectively. Less than 5% relative activities are observed when 10 mM Ni2+ or Ca2+ is added. However, no activity is detected by addition of Cu2+ or K+) [Methanocaldococcus fervens]; Fe2+ (the enzyme requires a divalent cation for activity. Maximum activity (100%) is observed with the addition of 10 mM Mn2+, followed by 89%, 56%, 46%, and 46% of relative activity by addition of 10 mM Mg2+, Co2+, Zn2+, and Fe2+, respectively. Less than 5% relative activities are observed when 10 mM Ni2+ or Ca2+ is added. However, no activity is detected by addition of Cu2+ or K+) [Methanocaldococcus fervens]; Mg2+ (the enzyme requires a divalent cation for activity. Maximum activity (100%) is observed with the addition of 10 mM Mn2+, followed by 89%, 56%, 46%, and 46% of relative activity by addition of 10 mM Mg2+, Co2+, Zn2+, and Fe2+, respectively. Less than 5% relative activities are observed when 10 mM Ni2+ or Ca2+ is added. However, no activity is detected by addition of Cu2+ or K+) [Methanocaldococcus fervens]; Mn2+ (the enzyme requires a divalent cation for activity. Maximum activity (100%) is observed with the addition of 10 mM Mn2+, followed by 89%, 56%, 46%, and 46% of relative activity by addition of 10 mM Mg2+, Co2+, Zn2+, and Fe2+, respectively. Less than 5% relative activities are observed when 10 mM Ni2+ or Ca2+ is added. However, no activity is detected by addition of Cu2+ or K+) [Methanocaldococcus fervens]; Zn2+ (the enzyme requires a divalent cation for activity. Maximum activity (100%) is observed with the addition of 10 mM Mn2+, followed by 89%, 56%, 46%, and 46% of relative activity by addition of 10 mM Mg2+, Co2+, Zn2+, and Fe2+, respectively. Less than 5% relative activities are observed when 10 mM Ni2+ or Ca2+ is added. However, no activity is detected by addition of Cu2+ or K+) [Methanocaldococcus fervens]
KM: 0.6 mM for tyramine (pH 6.7, 70°C, mutant enzyme T253V) [Methanocaldococcus fervens]; 0.8 mM for tyramine (pH 6.7, 70°C, mutant enzyme R251A) [Methanocaldococcus fervens]; 0.8 mM for tyramine (pH 6.7, 70°C, wild-type enzyme) [Methanocaldococcus fervens]; 1.1 mM for tyramine (pH 6.7, 70°C, mutant enzyme E21Q) [Methanocaldococcus fervens]; 1.5 mM for ATP (pH 6.7, 70°C, wild-type enzyme) [Methanocaldococcus fervens]; 2 mM for ATP (pH 6.7, 70°C, mutant enzyme E21Q) [Methanocaldococcus fervens]; 2.3 mM for L-glutamate (pH 6.7, 70°C, wild-type enzyme) [Methanocaldococcus fervens]; 2.5 mM for ATP (pH 6.7, 70°C, mutant enzyme T253V) [Methanocaldococcus fervens]; 3 mM for ATP (pH 6.7, 70°C, mutant enzyme R251A) [Methanocaldococcus fervens]; 3.6 mM for L-glutamate (pH 6.7, 70°C, mutant enzyme T253V) [Methanocaldococcus fervens]; 7.3 mM for L-glutamate (pH 6.7, 70°C, mutant enzyme E21Q) [Methanocaldococcus fervens]
kcat: 0.05 s-1 for tyramine (pH 6.7, 70°C, mutant enzyme R251A) [Methanocaldococcus fervens]; 0.07 s-1 for ATP (pH 6.7, 70°C, mutant enzyme R251A) [Methanocaldococcus fervens]; 1.3 s-1 for L-glutamate (pH 6.7, 70°C, mutant enzyme T253V) [Methanocaldococcus fervens]; 1.4 s-1 for ATP (pH 6.7, 70°C, mutant enzyme T253V) [Methanocaldococcus fervens]; 1.4 s-1 for tyramine (pH 6.7, 70°C, mutant enzyme T253V) [Methanocaldococcus fervens]; 1.7 s-1 for tyramine (pH 6.7, 70°C, mutant enzyme E21Q) [Methanocaldococcus fervens]; 2.1 s-1 for ATP (pH 6.7, 70°C, mutant enzyme E21Q) [Methanocaldococcus fervens]; 2.7 s-1 for L-glutamate (pH 6.7, 70°C, mutant enzyme E21Q) [Methanocaldococcus fervens]; 4.8 s-1 for tyramine (pH 6.7, 70°C, wild-type enzyme) [Methanocaldococcus fervens]; 5.8 s-1 for L-glutamate (pH 6.7, 70°C, wild-type enzyme) [Methanocaldococcus fervens]; 5.9 s-1 for ATP (pH 6.7, 70°C, wild-type enzyme) [Methanocaldococcus fervens]
kcat/KM: 0.02 mM-1 s-1 for ATP (pH 6.7, 70°C, mutant enzyme R251A) [Methanocaldococcus fervens]; 0.06 mM-1 s-1 for tyramine (pH 6.7, 70°C, mutant enzyme R251A) [Methanocaldococcus fervens]; 0.36 mM-1 s-1 for L-glutamate (pH 6.7, 70°C, mutant enzyme T253V) [Methanocaldococcus fervens]; 0.37 mM-1 s-1 for L-glutamate (pH 6.7, 70°C, mutant enzyme E21Q) [Methanocaldococcus fervens]; 0.56 mM-1 s-1 for ATP (pH 6.7, 70°C, mutant enzyme T253V) [Methanocaldococcus fervens]; 1.1 mM-1 s-1 for ATP (pH 6.7, 70°C, mutant enzyme E21Q) [Methanocaldococcus fervens]; 1.7 mM-1 s-1 for tyramine (pH 6.7, 70°C, mutant enzyme E21Q) [Methanocaldococcus fervens]; 2.3 mM-1 s-1 for tyramine (pH 6.7, 70°C, mutant enzyme T253V) [Methanocaldococcus fervens]; 2.5 mM-1 s-1 for L-glutamate (pH 6.7, 70°C, wild-type enzyme) [Methanocaldococcus fervens]; 3.9 mM-1 s-1 for ATP (pH 6.7, 70°C, wild-type enzyme) [Methanocaldococcus fervens]; 6 mM-1 s-1 for tyramine (pH 6.7, 70°C, wild-type enzyme) [Methanocaldococcus fervens]
Function: physiological function (the enzyme participates in the biosynthesis of methanofuran, a coenzymes involved in the reduction of carbon dioxide to methane) [Methanocaldococcus fervens]
Variants: E21Q (mutation causes a 3fold decrease in kcat(app) and a slight increase in KM(glutamate). The apparent second-order constants kcat/KM is comparable to the wild type) [Methanocaldococcus fervens]; R251A (mutation causes a 100fold decrease in kcat(app) and a more than 20fold increase in KM(glutamate), indicating that it plays an important role in catalysis) [Methanocaldococcus fervens]; T253V (mutation causes a 3fold decrease in kcat(app). The apparent second-order constants kcat/KM is comparable to the wild type) [Methanocaldococcus fervens]
Subunits: x * 33000, SDS-PAGE [Methanocaldococcus fervens]
Molecular weight: 33000 Da (x * 33000, SDS-PAGE) [Methanocaldococcus fervens]
pH optimum: 6.7 (broad pH optimum with a maximum around pH 6.7) [Methanocaldococcus fervens]
pH range: 6.3-10.5 (pH 6.3: about 80% of maximal activity, pH 10.5: about 60% of maximal activity) [Methanocaldococcus fervens]
Temperature optimum: 70 °C (assay at) [Methanocaldococcus fervens]
Thermal stability: 80 °C (wild-type MfnD and its three variants (E21Q, R251A and T253V). No protein aggregation and precipitation is observed when proteins are incubated for 10 min at 80 °C in 25 mM Tricine/CAPS/TES buffer at pH 10.5) [Methanocaldococcus fervens]
Purification: expression in Escherichia coli [Methanocaldococcus fervens]
Names used: Mefer_1180 [Methanocaldococcus fervens]; mfnD [Methanocaldococcus fervens]